Compound: Bitolterol
KEGG compound C06853

## Properties
  Formula: C28H31NO5
  Exact mass: 461.2202
  Mol weight: 461.55

## Comment
  Same as: D07534

## Cross-references
  CAS: 30392-40-6
  PubChem: 9071
  ChEBI: 3133
  J-GLOBAL: J20.258D
